Olfr513 (MGI:MGI:3030347)
GO-CAM causal activity model. Organism: Mus musculus.

Annotated activities:
- Or5e1 acts causally upstream of or within G protein-coupled receptor signaling pathway [PMID 14611657]
- Or5e1 acts causally upstream of or within sensory perception of smell [PMID 14611657]
- Or5e1 has olfactory receptor activity [PMID 14611657]
Other statements:
- Or5e1 (located in membrane) [PMID 14611657]